Organism: Homo sapiens
Source: HGNC, mainclass

Members (3):
1. RBFOX1, RBFOX2, RBFOX3

Category: RNA binding fox-1 homologs